HMGB2: innate immunity interactions
Curated in InnateDB. Organism: Homo sapiens.

APP interacts with HMGB2 (physical association). protein array, PMID 21832049
CDK2 interacts with HMGB2 (physical association). coimmunoprecipitation, embryonic stem cell line, PMID 21319273; affinity chromatography technology, PMID 21319273
HMGB2 interacts with GFI1 (physical association). two hybrid, PMID 19506020
Ubiquitination reaction involving HMGB2 and UBB (ubiquitination reaction). ubiquitinase assay, T cell, T-lymphocyte cell line, PMID 24816145